Parathion
Culex pipiens, Comparative Toxicogenomics Database, MeSH D010278

Interactions in context:
- ACE1 gene mutant form results in decreased susceptibility to Parathion (PMID 17017223)
